Organism: Shewanella sp. (strain MR-4)

Sub-pathway: heme O from protoheme
Step 1 of 1: Protoheme IX farnesyltransferase 1, gene cyoE1 (Shewmr4_3799), UniProt Q0HDK5, EC 2.5.1.141
  heme b + (2E,6E)-farnesyl diphosphate + H2O = Fe(II)-heme o + diphosphate [RHEA:28070]
  Location: Cell inner membrane; Multi-pass membrane protein
  Evidence for the pathway: by sequence model
Step 1 of 1: Protoheme IX farnesyltransferase 2, gene cyoE2 (Shewmr4_3827), UniProt Q0HDH7, EC 2.5.1.141
  heme b + (2E,6E)-farnesyl diphosphate + H2O = Fe(II)-heme o + diphosphate [RHEA:28070]
  Location: Cell inner membrane; Multi-pass membrane protein
  Evidence for the pathway: by sequence model

Pathway: heme O biosynthesis (porphyrin-containing compound metabolism) in Shewanella sp. (strain MR-4).
